Reaction: Undecaprenyl phosphate alpha-L-Ara4N + 2 H(+) + lipid IVA (E. coli) = di-trans,poly-cis-Undecaprenyl phosphate + lipid IIA
Mass and charge balanced.
Compounds:
- Undecaprenyl phosphate alpha-L-Ara4N (MNXM1365324; keggC:C16157), C60H100NO7P, charge 0, SMILES CC(C)=CCC/C(C)=C/CC/C(C)=C/CC/C(C)=C\CC/C(C)=C\CC/C(C)=C\CC/C(C)=C\CC/C(C)=C\CC/C(C)=C\CC/C(C)=C\CC/C(C)=C\COP(=O)(O)O[C@@H]1OC[C@H](N)[C@H](O)[C@H]1O
- H(+) (MNXM1; mnx:PROTON), H, charge 1, SMILES [H+]
- lipid IVA (E. coli) (MNXM731760; chebi:58603), C68H126N2O23P2, charge -4, SMILES CCCCCCCCCCC[C@@H](O)CC(=O)N[C@H]1[C@H](OC[C@H]2O[C@H](OP(=O)([O-])[O-])[C@H](NC(=O)C[C@H](O)CCCCCCCCCCC)[C@@H](OC(=O)C[C@H](O)CCCCCCCCCCC)[C@@H]2O)O[C@H](CO)[C@@H](OP(=O)([O-])[O-])[C@@H]1OC(=O)C[C@H](O)CCCCCCCCCCC
- di-trans,poly-cis-Undecaprenyl phosphate (MNXM1372531; keggC:C17556), C55H91O4P, charge 0, SMILES CC(C)=CCC/C(C)=C/CC/C(C)=C/CC/C(C)=C\CC/C(C)=C\CC/C(C)=C\CC/C(C)=C\CC/C(C)=C\CC/C(C)=C\CC/C(C)=C\CC/C(C)=C\COP(=O)(O)O
- lipid IIA (MNXM727329; chebi:86226), C73H137N3O26P2, charge -2, SMILES CCCCCCCCCCC[C@@H](O)CC(=O)N[C@H]1[C@H](OC[C@H]2O[C@H](OP(=O)([O-])O[C@H]3OC[C@H]([NH3+])[C@H](O)[C@H]3O)[C@H](NC(=O)C[C@H](O)CCCCCCCCCCC)[C@@H](OC(=O)C[C@H](O)CCCCCCCCCCC)[C@@H]2O)O[C@H](CO)[C@@H](OP(=O)([O-])[O-])[C@@H]1OC(=O)C[C@H](O)CCCCCCCCCCC

The same reaction in each source database:
- KEGG: Undecaprenyl phosphate alpha-L-Ara4N + 2,3,2'3'-Tetrakis(3-hydroxytetradecanoyl)-D-glucosaminyl-1,6-beta-D-glucosamine 1,4'-bisphosphate <=> Lipid IIA + di-trans,poly-cis-Undecaprenyl phosphate

Names: 4-amino-4-deoxy-alpha-L-arabinopyranosyl ditrans,octacis-undecaprenyl phosphate:lipid IVA 4-amino-4-deoxy-beta-L-arabinopyranosyltransferase; lipid IVA 4-amino-4-deoxy-L-arabinosyltransferase
EC numbers: 2.4.2.43 (lipid IVA 4-amino-4-deoxy-L-arabinosyltransferase)
Source identifiers: KEGG R09773
MetaNetX MNXR150626
